Reaction: trans-Delta2-Meromycolyl-[acyl-carrier protein] + NADH + H(+) = Meromycolyl-[acyl-carrier protein] + NAD(+)
Mass and charge balanced.

The same reaction in each source database:
- KEGG: Meromycolyl-[acyl-carrier protein] + NAD+ <=> trans-Delta2-Meromycolyl-[acyl-carrier protein] + NADH + H+

Names: meromycolyl-[acyl-carrier protein]:NAD+ oxidoreductase; meromycolic acid enoyl-[acyl-carrier-protein] reductase
EC numbers: 1.3.1.118 (meromycolic acid enoyl-[acyl-carrier-protein] reductase)
Source identifiers: KEGG R12236
MetaNetX MNXR163730
